# ECM1
Organism: Homo sapiens
Identifier: Q16610
Protein name: Extracellular matrix protein 1

Regulation collected from pathway and interaction resources:
- FN1 (Fibronectin) activates ECM1 [HINT, Wang; PMID 19275936, 33961781]
- Signalling regulators without a cited paper, each inhibits ECM1: BRMS1, HPGD, PLG, PRL, SCGB1A1 [Wang]
- Signalling regulators without a cited paper, each activates ECM1: C4BPA, CCN2, DEFA1B, EDN1, FBLIM1, GZMB, HEPACAM, HPSE, IGF2, INHBE, LOX, PTH, RAC1, SPP1, TGFB1 [Wang]
- CTNNB1 (Catenin beta-1) induces transcription of ECM1 [TFactS; PMID 12782598, 15642117]
- TFAP2A (Transcription factor AP-2-alpha) induces transcription of ECM1 [ExTRI, SIGNOR, TRRUST, DoRothEA confidence D; PMID 17187826, 24023917]
- TFAP2C (Transcription factor AP-2 gamma) induces transcription of ECM1 [ExTRI, PAZAR, SIGNOR, TRRUST, DoRothEA confidence A; PMID 17187826, 24023917]
- E2F4 (Transcription factor E2F4) regulates transcription of ECM1 [HTRIdb; PMID 17531812]
- ESR1 (Estrogen receptor) induces transcription of ECM1 [HTRI, HTRIdb, DoRothEA confidence D; PMID 20034404]
- hsa-miR-193a-5p targets the mRNA of ECM1 [miRTarBase; PMID 32489562]
- Binding partners, no direction known: ATN1 [HPRD, SPIKE; PMID 16713569]; GRN [HINT, HuRI; PMID 19275936]; RERE [HPRD, SPIKE; PMID 16713569]

Intercellular roles and location: ecm, extracellular, intracellular, ligand, secreted, transmembrane